CES1P1 (carboxylesterase 1 pseudogene 1)
Signalling relations curated in SPIKE. Organism: Homo sapiens.

- Member of: carboxylesterase* (family)